Curated chemical-gene interactions, Comparative Toxicogenomics Database
Organism: Setaria cervi

Interactions in context:
- [Diethylcarbamazine co-treated with the compound] results in increased expression of BAX protein (PMID 20362029)
- [Diethylcarbamazine co-treated with the compound] results in decreased expression of BCL2 protein (PMID 20362029)

Compound: Aspirin (MeSH D001241)
